E3 ubiquitin ligase: TRIM49 (tripartite motif containing 49)
Species: Homo sapiens
Database: UbiBrowser, known E3 ligase substrates
Description: E3 family: RING

Substrates (1):
- BLM (BLM RecQ like helicase): PMID 23708797
